RHEA:71159: L-serine(out) + Na(+)(out) + H(+)(in) = L-serine(in) + Na(+)(in) + H(+)(out)

Left side:
- L-serine [L-serine zwitterion] (outside): CHEBI:33384; formula C3H7NO3, charge 0; SMILES [NH3+][C@@H](CO)C(=O)[O-]
- Na(+) [sodium(1+)] (outside): CHEBI:29101; formula Na, charge 1; SMILES [Na+]
- H(+) [hydron] (inside): CHEBI:15378; formula H, charge 1; SMILES [H+]
Right side:
- L-serine [L-serine zwitterion] (inside): CHEBI:33384; formula C3H7NO3, charge 0; SMILES [NH3+][C@@H](CO)C(=O)[O-]
- Na(+) [sodium(1+)] (inside): CHEBI:29101; formula Na, charge 1; SMILES [Na+]
- H(+) [hydron] (outside): CHEBI:15378; formula H, charge 1; SMILES [H+]
Reaction SMILES (left to right): [NH3+][C@@H](CO)C(=O)[O-].[Na+].[H+]>>[NH3+][C@@H](CO)C(=O)[O-].[Na+].[H+]
Status: approved, transport across a membrane, chemically balanced.
Cross-references: Reactome R-HSA-352182.4

Enzymes curated in Swiss-Prot (4 proteins, 4 organisms):
- Rattus norvegicus (Rat): Slc38a5, Sodium-coupled neutral amino acid transporter 5 (A2VCW5; physiological direction left-to-right and right-to-left; experimental; PMID:11698233, PMID:15218073, PMID:16629640, PMID:22821889)
- Bos taurus (Bovine): SLC38A5, Sodium-coupled neutral amino acid transporter 5 (Q5E9S9; physiological direction left-to-right and right-to-left; by similarity)
- Homo sapiens (Human): SLC38A5, Sodium-coupled neutral amino acid transporter 5 (Q8WUX1; physiological direction left-to-right and right-to-left; curator inference; PMID:11243884)
- Mus musculus (Mouse): Slc38a5, Sodium-coupled neutral amino acid transporter 5 (Q3U1J0; physiological direction left-to-right and right-to-left; by similarity)

Literature: PMID:11243884, PMID:22821889
